ModelSEED biochemistry: compounds

Salmonella enterica serotype O:9,O:46,O:27 O antigen (cpd46169): formula C127H209O58P2R, charge -2; SMILES *OC[C@H]1O[C@H](O[C@@H]2[C@@H](O)[C@@H](O)[C@H](O[C@H]3[C@@H](O)[C@@H](CO)O[C@H](OC[C@H]4O[C@@H](O[C@@H]5[C@@H](O)[C@@H](O)[C@H](O[C@H]6[C@@H](O)[C@@H](CO)O[C@H](OC[C@H]7O[C@H](O[C@@H]8[C@@H](O)[C@@H](O)[C@H](O[C@H]9[C@@H](O)[C@@H](CO)O[C@H](OP(=O)([O-])OP(=O)([O-])OC/C=C(/C)CC/C=C(/C)CC/C=C(/C)CC/C=C(/C)CC/C=C(/C)CC/C=C(/C)CC/C=C(/C)CC/C=C(/C)CC/C=C(\C)CC/C=C(\C)CCC=C(C)C)[C@@H]9O)O[C@H]8C)[C@@H](O)[C@@H](O[C@H]8O[C@H](C)[C@@H](O)C[C@@H]8O)[C@@H]7O)[C@@H]6O)O[C@H]5C)[C@@H](O)[C@@H](O[C@H]5O[C@H](C)[C@@H](O)C[C@@H]5O)[C@@H]4O)[C@@H]3O)O[C@H]2C)[C@@H](O)[C@@H](O[C@H]2O[C@H](C)[C@@H](O)C[C@@H]2O)[C@@H]1O; synonyms Salmonella enterica group D3 O antigen; alpha(1->6){[alpha-D-Tyv-(1->3)]-alpha/beta-D-Man-(1->4)-alpha-L-Rha-(1->3)-alpha-D-Gal}-PP-Und; alpha(1->6){[alpha-D-tyvelosyl-(1->3)]-alpha/beta-D-mannopyranosyl-(1->4)-alpha-L-rhamnopyranosyl-(1->3)-alpha-D-galactopyranosyl}-diphospholipid; MetaCyc CPD-24012; reaction: 2 alpha-D-Tyv-(1->3)-alpha-D-Man-(1->4)-alpha-L-Rha-(1->3)-alpha-D-Gal-di-trans,octa-cis-undecaprenyl diphosphate + alpha-D-Tyv-(1->3)-beta-D-Man-(1->4)-alpha-L-Rha-(1->3)-alpha-D-Gal-PP-Und <=> 2 H+ + 2 Bactoprenyl diphosphate + Salmonella enterica serotype O:9,O:46,O:27 O antigen (rxn57247)
Salmonella enterica serotype O:28ac O antigen (cpd46170): formula C157H257N6O76P2R, charge -2; SMILES *O[C@H]1[C@H](NC(C)=O)[C@@H](O)[C@@H](O[C@@H]2[C@@H](O)[C@H](C)O[C@@H](O[C@@H]3[C@H](O)[C@@H](O)[C@H](O[C@@H]4[C@@H](NC(C)=O)[C@@H](O[C@H]5[C@H](NC(C)=O)[C@@H](O)[C@@H](O[C@@H]6[C@@H](O)[C@H](C)O[C@@H](O[C@@H]7[C@H](O)[C@@H](O)[C@H](O[C@@H]8[C@@H](NC(C)=O)[C@@H](O[C@H]9[C@H](NC(C)=O)[C@@H](O)[C@@H](O[C@@H]%10[C@@H](O)[C@H](C)O[C@@H](O[C@@H]%11[C@H](O)[C@@H](O)[C@H](O[C@@H]%12[C@@H](NC(C)=O)[C@@H](OP(=O)([O-])OP(=O)([O-])OC/C=C(/C)CC/C=C(/C)CC/C=C(/C)CC/C=C(/C)CC/C=C(/C)CC/C=C(/C)CC/C=C(/C)CC/C=C(/C)CC/C=C(\C)CC/C=C(\C)CCC=C(C)C)O[C@H](CO)[C@@H]%12O[C@@H]%12O[C@H](CO)[C@@H](O)[C@H](O)[C@H]%12O)O[C@@H]%11CO)[C@@H]%10O)O[C@@H]9C)O[C@H](CO)[C@@H]8O[C@@H]8O[C@H](CO)[C@@H](O)[C@H](O)[C@H]8O)O[C@@H]7CO)[C@@H]6O)O[C@@H]5C)O[C@H](CO)[C@@H]4O[C@@H]4O[C@H](CO)[C@@H](O)[C@H](O)[C@H]4O)O[C@@H]3CO)[C@@H]2O)O[C@@H]1C; synonyms alpha-(1->4)-[N-3-acetyl-beta-D-quinovosaminyl-(1->3)-alpha-L-rhamnopyranosyl-(1->4)-beta-D-galactopyranosyl-(1->3)-[beta-D-glucopyranosyl-(1->4)]-N-acetyl-alpha-D-galactosaminyl]n-diphospho-ditrans,octacis-undecaprenol; alpha-(1->4)-[alpha-D-Qui3NAc-(1->3)-alpha-L-Rha-(1->4)-beta-D-Gal-(1->3)-[beta-D-Glc-(1->4)]-alpha-D-GalNAc]n-PP-Und; MetaCyc CPD-24191; reaction: UDP-glucose + Escherichia coli serotype O:71/Salmonella enterica serotype O:28ac pre-O antigen <=> UDP + H+ + Salmonella enterica serotype O:28ac O antigen (rxn59444)
Escherichia coli serotype O:56 O antigen (cpd46171): formula C148H236N6O76P2R, charge -5; SMILES *O[C@H](CO)[C@@H](O)[C@@H]1O[C@@](O[C@H]2[C@H](O)[C@@H](CO)O[C@@H](O[C@H]3[C@H](O)[C@@H](CO)O[C@@H](O[C@H](CO)[C@@H](O)[C@@H]4O[C@@](O[C@H]5[C@H](O)[C@@H](CO)O[C@@H](O[C@H]6[C@H](O)[C@@H](CO)O[C@@H](O[C@H](CO)[C@@H](O)[C@@H]7O[C@@](O[C@H]8[C@H](O)[C@@H](CO)O[C@@H](O[C@H]9[C@H](O)[C@@H](CO)O[C@H](OP(=O)([O-])OP(=O)([O-])OC/C=C(/C)CC/C=C(/C)CC/C=C(/C)CC/C=C(/C)CC/C=C(/C)CC/C=C(/C)CC/C=C(/C)CC/C=C(/C)CC/C=C(\C)CC/C=C(\C)CCC=C(C)C)[C@@H]9NC(C)=O)[C@@H]8O[C@H]8O[C@H](CO)[C@H](O)[C@H](O)[C@H]8O)(C(=O)[O-])C[C@H](O)[C@H]7NC(C)=O)[C@@H]6NC(C)=O)[C@@H]5O[C@H]5O[C@H](CO)[C@H](O)[C@H](O)[C@H]5O)(C(=O)[O-])C[C@H](O)[C@H]4NC(C)=O)[C@@H]3NC(C)=O)[C@@H]2O[C@H]2O[C@H](CO)[C@H](O)[C@H](O)[C@H]2O)(C(=O)[O-])C[C@H](O)[C@H]1NC(C)=O; synonyms beta(1->7)[alpha-N-acetyl-neuraminyl-(2->3)-[alpha-D-galactosyl-(1->2)]-beta-D-glucopyranosyl-(1->3)-N-acetyl-beta-D-glucosaminyl]n-diphospho-ditrans,octacis-undecaprenol; beta(1->7)[alpha-Neu5Ac-(2->3)-[alpha-D-Gal-(1->2)]-beta-D-Glc-(1->3)-beta-D-GlcNAc]n-PP-Und; MetaCyc CPD-24098; reaction: 2 alpha-Neu5Ac-(2->3)-[alpha-D-Gal-(1->2)]-beta-D-Glc-(1->3)-alpha-D-GlcNAc-PP-Und <=> H+ + Bactoprenyl diphosphate + Escherichia coli serotype O:56 O antigen (rxn59256)
Salmonella enterica serotype O:8 O antigen (cpd46172): formula C151H245O76P2R, charge -2; SMILES *O[C@@H]1[C@@H](O[C@H]2O[C@H](C)[C@H](O)C[C@H]2O)[C@@H](OC(C)=O)[C@H](O[C@@H]2[C@@H](O[C@@H]3[C@@H](O[C@H]4[C@@H](O)[C@@H](CO)O[C@H](O[C@@H]5[C@@H](O[C@H]6O[C@H](C)[C@H](O)C[C@H]6O)[C@@H](OC(C)=O)[C@H](O[C@@H]6[C@@H](O[C@@H]7[C@@H](O[C@H]8[C@@H](O)[C@@H](CO)O[C@H](O[C@@H]9[C@@H](O[C@H]%10O[C@H](C)[C@H](O)C[C@H]%10O)[C@@H](OC(C)=O)[C@H](O[C@@H]%10[C@@H](O[C@@H]%11[C@@H](O[C@H]%12[C@@H](O)[C@@H](CO)O[C@H](OP(=O)([O-])OP(=O)([O-])OC/C=C(/C)CC/C=C(/C)CC/C=C(/C)CC/C=C(/C)CC/C=C(/C)CC/C=C(/C)CC/C=C(/C)CC/C=C(/C)CC/C=C(\C)CC/C=C(\C)CCC=C(C)C)[C@@H]%12O)O[C@H](CO)[C@@H](O)[C@@H]%11O)O[C@H](CO)[C@@H](O)[C@@H]%10O)O[C@H]9C)[C@@H]8O)O[C@H](CO)[C@@H](O)[C@@H]7O)O[C@H](CO)[C@@H](O)[C@@H]6O)O[C@H]5C)[C@@H]4O)O[C@H](CO)[C@@H](O)[C@@H]3O)O[C@H](CO)[C@@H](O)[C@@H]2O)O[C@H]1C; synonyms Salmonella enterica group C2 O antigen; alpha(1->4){[alpha-Abe-(1->3)]-2OAc-alpha-L-Rha-(1->2)-alpha-D-Man-(1->2)-alpha-D-Man-(1->3)-alpha-D-Gal}-PP-Und; alpha(1->4){[alpha-abequosyl-(1->3)]-2-O-acetyl-alpha-L-rhamnosyl-(1->2)-alpha-D-mannopyranosyl-(1->2)-alpha-D-mannopyranosyl-(1->3)-alpha-D-galactopyranosyl}-diphosphoundecaprenol; MetaCyc CPD-24008; reaction: 2 alpha-D-Abe-(1->3)-alpha-L-Rha2OAc-(1->2)-alpha-D-Man-(1->2)-alpha-D-Man-(1->3)-alpha-D-Gal-di-trans,octa-cis-undecaprenyl diphosphate <=> H+ + Bactoprenyl diphosphate + Salmonella enterica serotype O:8 O antigen (rxn57561)
Escherichia coli serotype O:21 O antigen (cpd46174): formula C155H253N6O82P2R, charge -2; SMILES *O[C@@H]1[C@@H](O)[C@H](O[C@H]2[C@H](O)[C@@H](O[C@@H]3O[C@H](CO)[C@@H](O)[C@H](O)[C@H]3NC(C)=O)[C@H](O[C@H]3[C@@H](O)[C@@H](CO)O[C@@H](O[C@@H]4[C@@H](O)[C@H](O[C@H]5[C@H](O)[C@@H](O[C@@H]6O[C@H](CO)[C@@H](O)[C@H](O)[C@H]6NC(C)=O)[C@H](O[C@H]6[C@@H](O)[C@@H](CO)O[C@@H](O[C@@H]7[C@@H](O)[C@H](O[C@H]8[C@H](O)[C@@H](O[C@@H]9O[C@H](CO)[C@@H](O)[C@H](O)[C@H]9NC(C)=O)[C@H](O[C@H]9[C@@H](O)[C@@H](CO)O[C@H](OP(=O)([O-])OP(=O)([O-])OC/C=C(/C)CC/C=C(/C)CC/C=C(/C)CC/C=C(/C)CC/C=C(/C)CC/C=C(/C)CC/C=C(/C)CC/C=C(/C)CC/C=C(\C)CC/C=C(\C)CCC=C(C)C)[C@@H]9NC(C)=O)O[C@@H]8CO)O[C@H](CO)[C@@H]7O[C@@H]7O[C@H](CO)[C@H](O)[C@H](O)[C@H]7O)[C@@H]6NC=O)O[C@@H]5CO)O[C@H](CO)[C@@H]4O[C@@H]4O[C@H](CO)[C@H](O)[C@H](O)[C@H]4O)[C@@H]3NC=O)O[C@@H]2CO)O[C@H](CO)[C@@H]1O[C@@H]1O[C@H](CO)[C@H](O)[C@H](O)[C@H]1O; synonyms Salmonella enterica serotype O:38 O antigen; beta-(1->3)-[beta-D-Gal-(1->4)-beta-D-Gal-(1->4)-[beta-D-GlcNAc-(1->2)]-beta-D-Glc-(1->3)-beta-D-GalNAc]n-PP-Und; beta-(1->3)-[beta-D-galactopyranosyl-(1->4)-beta-D-galactopyranosyl-(1->4)-[N-acetyl-beta-D-galactosaminyl-(1->2)]-beta-D-glucopyranosyl-(1->3)-N-acetyl-beta-D-galactosaminyl]n-diphospho-ditrans,octacis-undecaprenol; MetaCyc CPD-24171; reaction: 2 beta-D-Gal-(1->4)-beta-D-Gal-(1->4)-[beta-D-GlcNAc-(1->2)]-beta-D-Glc-(1->3)-alpha-D-GalNAc-PP-Und <=> H+ + Bactoprenyl diphosphate + Escherichia coli serotype O:21 O antigen (rxn60137)
Escherichia coli serotype O:7 O antigen (cpd46176): formula C155H253N6O76P2R, charge -2; SMILES *O[C@@H]1[C@@H](O)[C@H](O[C@@H]2[C@@H](O[C@@H]3[C@H](O)[C@@H](O)[C@H](O[C@H]4[C@H](O)[C@@H](CO)O[C@H](O[C@@H]5[C@@H](O)[C@H](O[C@@H]6[C@@H](O[C@@H]7[C@H](O)[C@@H](O)[C@H](O[C@H]8[C@H](O)[C@@H](CO)O[C@H](O[C@@H]9[C@@H](O)[C@H](O[C@@H]%10[C@@H](O[C@@H]%11[C@H](O)[C@@H](O)[C@H](O[C@H]%12[C@H](O)[C@@H](CO)O[C@H](OP(=O)([O-])OP(=O)([O-])OC/C=C(/C)CC/C=C(/C)CC/C=C(/C)CC/C=C(/C)CC/C=C(/C)CC/C=C(/C)CC/C=C(/C)CC/C=C(/C)CC/C=C(\C)CC/C=C(\C)CCC=C(C)C)[C@@H]%12NC(C)=O)O[C@@H]%11CO)O[C@H](CO)[C@@H](O)[C@@H]%10O[C@@H]%10O[C@@H](C)[C@H](O)[C@@H](O)[C@H]%10O)O[C@H](C)[C@H]9NC(C)=O)[C@@H]8NC=O)O[C@@H]7CO)O[C@H](CO)[C@@H](O)[C@@H]6O[C@@H]6O[C@@H](C)[C@H](O)[C@@H](O)[C@H]6O)O[C@H](C)[C@H]5NC(C)=O)[C@@H]4NC=O)O[C@@H]3CO)O[C@H](CO)[C@@H](O)[C@@H]2O[C@@H]2O[C@@H](C)[C@H](O)[C@@H](O)[C@H]2O)O[C@H](C)[C@H]1NC(C)=O; synonyms [-(1->3)-N-acetyl-beta-D-viosaminyl-(1->2)-[alpha-L-rhamnopyranosyl-(1->3)]-alpha-D-mannopyranosyl-(1->4)-beta-D-galactopyranosyl-(1->3)-N-acetyl-alpha-D-glucosaminyl]n-diphospho-ditrans,octacis-undecaprenol; [-(1->3)-beta-D-Qui4NAc-(1->2)-[alpha-L-Rha-(1->3)]-alpha-D-Man-(1->4)-beta-D-Gal-(1->3)-alpha-D-GlcNAc]n-PP-Und; MetaCyc CPD-24083; reaction: 2 beta-D-Qui4NAc-(1->2)-[alpha-L-Rha-(1->3)]-alpha-D-Man-(1->4)-beta-D-Gal-(1->3)-alpha-D-GlcNAc-PP-Und <=> H+ + Bactoprenyl diphosphate + Escherichia coli serotype O:7 O antigen (rxn60330)
Escherichia coli serotype O:113 O antigen (cpd46177): formula C157H239N6O88P2R, charge -8; SMILES *O[C@@H]1[C@H](O)[C@@H](O)[C@@H](O[C@H]2[C@@H](O)[C@@H](C(=O)[O-])O[C@@H](O[C@H]3[C@H](O)[C@@H](CO)O[C@@H](O[C@@H]4[C@H](O[C@@H]5O[C@H](CO)[C@H](O)[C@H](O)[C@H]5O)[C@@H](NC(C)=O)[C@H](O[C@@H]5[C@H](O)[C@@H](O)[C@@H](O[C@H]6[C@@H](O)[C@@H](C(=O)[O-])O[C@@H](O[C@H]7[C@H](O)[C@@H](CO)O[C@@H](O[C@@H]8[C@H](O[C@@H]9O[C@H](CO)[C@H](O)[C@H](O)[C@H]9O)[C@@H](NC(C)=O)[C@H](O[C@@H]9[C@H](O)[C@@H](O)[C@@H](O[C@H]%10[C@@H](O)[C@@H](C(=O)[O-])O[C@@H](O[C@H]%11[C@H](O)[C@@H](CO)O[C@@H](O[C@@H]%12[C@H](O[C@@H]%13O[C@H](CO)[C@H](O)[C@H](O)[C@H]%13O)[C@@H](NC(C)=O)[C@@H](OP(=O)([O-])OP(=O)([O-])OC/C=C(/C)CC/C=C(/C)CC/C=C(/C)CC/C=C(/C)CC/C=C(/C)CC/C=C(/C)CC/C=C(/C)CC/C=C(/C)CC/C=C(\C)CC/C=C(\C)CCC=C(C)C)O[C@@H]%12CO)[C@@H]%11NC(C)=O)[C@@H]%10O)O[C@@H]9C(=O)[O-])O[C@@H]8CO)[C@@H]7NC(C)=O)[C@@H]6O)O[C@@H]5C(=O)[O-])O[C@@H]4CO)[C@@H]3NC(C)=O)[C@@H]2O)O[C@@H]1C(=O)[O-]; synonyms 4)->[alpha-D-GalA-(1->3)-alpha-D-GalA-(1->3)-beta-D-GlcNAc-(1->4)-[beta-D-Gal-(1->3)]-beta-D-GalNAc](1->; MetaCyc CPD-24000; reaction: H2O + 2 alpha-D-GalA-(1->3)-alpha-D-GalA-(1->3)-beta-D-GlcNAc-(1->4)-[beta-D-Gal-(1->3)]-alpha-D-GalNAc-PP-undecaprenol <=> Bactoprenyl diphosphate + Escherichia coli serotype O:113 O antigen (rxn58082)
Shigella boydii serotype 6 O antigen (cpd46179): formula C151H239N3O85P2R, charge -5; SMILES *O[C@@H]1[C@@H](O)[C@@H](OC[C@H]2O[C@H](O[C@@H]3[C@H](O[C@H]4[C@@H](O)[C@@H](CO)O[C@H](O[C@@H]5[C@@H](O)[C@@H](OC[C@H]6O[C@H](O[C@@H]7[C@@H](O[C@H]8[C@@H](O)[C@@H](CO)O[C@@H](O[C@@H]9[C@@H](O)[C@@H](OC[C@H]%10O[C@H](O[C@@H]%11[C@@H](O[C@H]%12[C@@H](O)[C@@H](CO)O[C@H](OP(=O)([O-])OP(=O)([O-])OC/C=C(/C)CC/C=C(/C)CC/C=C(/C)CC/C=C(/C)CC/C=C(/C)CC/C=C(/C)CC/C=C(/C)CC/C=C(/C)CC/C=C(\C)CC/C=C(\C)CCC=C(C)C)[C@@H]%12NC(C)=O)O[C@H](CO)[C@@H](O)[C@@H]%11O)[C@@H](O)[C@@H](O)[C@@H]%10O)O[C@H](CO)[C@@H]9O[C@@H]9O[C@H](C(=O)[O-])[C@@H](O)[C@H](O)[C@H]9O)[C@@H]8NC(C)=O)O[C@H](CO)[C@@H](O)[C@@H]7O)[C@@H](O)[C@@H](O)[C@@H]6O)O[C@H](CO)[C@@H]5O[C@@H]5O[C@H](C(=O)[O-])[C@@H](O)[C@H](O)[C@H]5O)[C@@H]4NC(C)=O)O[C@H](CO)[C@@H](O)[C@@H]3O)[C@@H](O)[C@@H](O)[C@@H]2O)O[C@H](CO)[C@@H]1O[C@@H]1O[C@H](C(=O)[O-])[C@@H](O)[C@H](O)[C@H]1O; synonyms Shigella serotype B6 O antigen; beta(1->3)[beta-D-GlcA-(1->4)-alpha-D-Gal-(1->6)-alpha-D-Man-(1->2)-alpha-D-Man-(1->3)-beta-D-GalNAc]n-PP-Und; beta(1->3)[beta-D-glucuronosyl-(1->4)-alpha-D-galactopyranosyl-(1->6)-alpha-D-mannopyranosyl-(1->3)-alpha-D-mannopyranosyl-(1->3)-N-acetyl-beta-D-galactosaminyl]n-diphospho-ditrans,octacis-undecaprenol; MetaCyc CPD-24151; reaction: 2 beta-D-GlcA-(1->4)-alpha-D-Gal-(1->6)-alpha-D-Man-(1->2)-alpha-D-Man-(1->3)-alpha-D-GalNAc-PP-Und <=> H+ + Bactoprenyl diphosphate + Shigella boydii serotype 6 O antigen (rxn59995)